Organism: Pseudomonas aeruginosa PAO1
Location: Cytoplasmic
General function: phenazine biosynthetic process, oxidation-reduction process, pyridoxine biosynthetic process
Specific function: oxidoreductase activity, acting on the CH-NH2 group of donors, FMN binding, oxidoreductase activity, pyridoxamine-phosphate oxidase activity

Reactions:
2,3-dihydro-3-hydroxyanthranilate => phenazine-1-carboxylate
pyridoxamine 5'-phosphate + oxygen + H2O => ammonium + hydrogen peroxide + pyridoxal 5'-phosphate
pyridoxamine 5'-phosphate + oxygen + H 2O => ammonium + hydrogen peroxide + pyridoxal 5'-phosphate

Gene Ontology:
Function: oxidoreductase activity, acting on the CH-NH2 group of donors; FMN binding; oxidoreductase activity; pyridoxamine-phosphate oxidase activity
Process: phenazine biosynthetic process; oxidation-reduction process; pyridoxine biosynthetic process

Protein: probable pyridoxamine 5'-phosphate oxidase probable phenazine biosynthesis protein (phzG1, PA4216)